MNXR163011: Uptake of torasemide into hepatocytes via OAT1

Reaction: 2-oxoglutarate [side 1] + Na(+) [side 2] + torasemide [side 2] = 2-oxoglutarate [side 2] + Na(+) [side 1] + torasemide [side 1]
Mass and charge balanced. Transport between compartments.
Compounds:
- 2-oxoglutarate (MNXM1368744; chebi:16810), C5H4O5, charge -2, SMILES O=C([O-])CCC(=O)C(=O)[O-]
- Na(+) (MNXM27; chebi:29101), Na, charge 1, SMILES [Na+]
- torasemide (MNXM87473; chebi:9637), C16H20N4O3S, charge 0, SMILES CC1=CC=CC(NC2=C(S(=O)(=O)NC(=O)NC(C)C)C=NC=C2)=C1

The same reaction in each source database:
- BiGG TMDOATthc (Uptake of torasemide into hepatocytes via OAT1): Sodium [cytosol] + 2-Oxoglutarate [extracellular] + Torasemide [cytosol] = 2-Oxoglutarate [cytosol] + Sodium [extracellular] + Torasemide [extracellular]
- VMH TMDOATthc: 2-Oxoglutarate [cytosol] + Sodium [extracellular] + Torasemide [extracellular] => Sodium [cytosol] + 2-Oxoglutarate [extracellular] + Torasemide [cytosol]
